Pathway: chlorophyll biosynthesis
Organism: Zea mays (Maize)

Class: Porphyrin-containing compound metabolism

Member: Divinyl chlorophyllide a 8-vinyl-reductase, chloroplastic, gene DVR, UniProt B6SZW0, EC 1.3.1.75
  protochlorophyllide a + NADP(+) = 3,8-divinyl protochlorophyllide a + NADPH + H(+) [RHEA:48884] PMID:23154534
  Location: Plastid, chloroplast
  Function: Catalyzes the conversion of divinyl chlorophyllide to monovinyl chlorophyllide. Reduces the 8-vinyl group of the tetrapyrrole to an ethyl group using NADPH as the reductant. Can use (3,8-divinyl)-chlorophyllide a (DV-Chlidea) > (3,8-divinyl)-chlorophyll a (DV-Chla) > (3,8-divinyl)-protochlorophyllide a (DV-Pchlidea) > (3,8-divinyl)-magnesium-protoporphyrin IX monomethyl ester (DV-MPE) > (3,8-divinyl)-magnesium-protoporphyrin IX (DV-Mg-Proto) as substrates.
